Organism: Lactobacillus plantarum WCFS1
Source: RegPrecise 3
Regulator type: RNA regulatory element
Size: 7 genes in 2 operons
Method: comparative genomics reconstruction; positions are relative to the first gene's start codon

Regulated operons:
Operon ykoE-ykoD-ykoC
  Element: TTCATAGCAACTGGG... at -197 (score 58.1)
  ykoE (lp_0219): Substrate-specific component YkoE of thiamin-regulated ECF transporter for HydroxyMethylPyrimidine
  ykoD (lp_0218): Duplicated ATPase component YkoD of energizing module of thiamin-regulated ECF transporter for HydroxyMethylPyrimidine
  ykoC (lp_0217): Transmembrane component YkoC of energizing module of thiamin-regulated ECF transporter for HydroxyMethylPyrimidine
Operon thiM-thiD-thiE-cytX
  Element: TTAAACACTAGGGGT... at -183 (score 67.4)
  thiM (lp_0113): Hydroxyethylthiazole kinase (EC 2.7.1.50)
  thiD (lp_0114): Phosphomethylpyrimidine kinase (EC 2.7.4.7)
  thiE (lp_0115): Thiamin-phosphate pyrophosphorylase (EC 2.5.1.3)
  cytX (lp_0116): Predicted hydroxymethylpyrimidine transporter CytX

Regulon: TPP regulon
Biological process: Thiamine biosynthesis
Effector: Thiamine pyrophosphate
Regulator family: RF00059
Regulog: TPP - Lactobacillaceae
